Enzyme: sulfide-dependent adenosine diphosphate thiazole synthase
EC 2.4.2.59
Class: Transferases > Glycosyltransferases > Pentosyltransferases
Systematic name: NAD+:glycine ADP-D-ribosyltransferase (sulfide-adding)
Also called: Thi4 (ambiguous)

Reaction
* NAD+ + glycine + sulfide = nicotinamide + ADP-5-ethyl-4-methylthiazole-2-carboxylate + 3 H2O

Reactions in KEGG
* NAD+ + Glycine + Hydrogen sulfide <=> Nicotinamide + ADP-5-ethyl-4-methylthiazole-2-carboxylate + 3 H2O (R12026)

Substrates
* NAD+; glycine; sulfide

Products
* nicotinamide; ADP-5-ethyl-4-methylthiazole-2-carboxylate; H2O

Pathways
* Thiamine metabolism (map00730)
* Metabolic pathways (map01100)

Comment
* This iron dependent enzyme, found in most archaea, is involved in the biosynthesis of thiamine phosphate. The homologous enzyme from plants and fungi (EC 2.4.2.60, cysteine-dependent adenosine diphosphate thiazole synthase) uses an intrinsic cysteine as sulfur donor and, unlike the archaeal enzyme, is a single turn-over enzyme.

Orthologs
* sulfide-dependent adenosine diphosphate thiazole synthase (thi4, K22699)

History
* EC 2.4.2.59 created 2018

References
* Zhang X et al. Structural Basis for Iron-Mediated Sulfur Transfer in Archael and Yeast Thiazole  Synthases. Biochemistry 55:1826-38 (2016) PMID:26919468
* Eser BE et al. From Suicide Enzyme to Catalyst: The Iron-Dependent Sulfide Transfer in Methanococcus jannaschii Thiamin Thiazole Biosynthesis. J Am Chem Soc 138:3639-42 (2016) PMID:26928142
